B-cell lymphoma/leukemia 11A
KEGG ortholog K22045
Symbol: BCL11A

## Diseases
Syndromic intellectual developmental disorder (H02463)

## Functional classification
KEGG Orthology (KO) > Brite Hierarchies > Protein families: genetic information processing > Transcription factors
Transcription factors > Eukaryotic type > Zinc finger > Cys2His2 others

## Genes in model organisms
Homo sapiens (human): BCL11A
Mus musculus (house mouse): Bcl11a
Drosophila melanogaster (fruit fly): Cph
Rattus norvegicus (rat): Bcl11a
Danio rerio (zebrafish): bcl11ab, bcl11aa

## References
Satterwhite E et al. The BCL11 gene family: involvement of BCL11A in lymphoid malignancies. Blood 98:3413-20 (2001) PMID:11719382
